ecm interaction col
Organism: Homo sapiens
Source: ICELLNET, functional category of intercellular communication
Parent category: ligand

Members (19):
1. COL10A1, COL11A2, COL12A1, COL13A1, COL15A1, COL16A1, COL17A1, COL19A1, COL20A1, COL21A1, COL22A1, COL24A1, COL26A1, COL27A1, COL28A1, COL6A3, COL6A5, COL6A6, COL8A2